Ortholog: pollen receptor-like kinase
KEGG ortholog K28077
Symbol: PRK
EC: 2.7.11.1

## Functional classification
- KEGG Orthology (KO) > Brite Hierarchies > Protein families: metabolism > Protein kinases
- Enzymes > 2. Transferases > 2.7  Transferring phosphorus-containing groups > 2.7.11  Protein-serine/threonine kinases > 2.7.11.1  non-specific serine/threonine protein kinase
- Protein kinases > Serine/threonine kinases: TKL group > IRAK family

## Genes in model organisms
- Arabidopsis thaliana (thale cress): PRK5, AT1G72460, PRK2A, PRK4, PRK3, AT4G31250, PRK6, PRK1
- Oryza sativa japonica (Japanese rice): 107276473, 107277344, 4340402, 4346070, 4350943

## References
- Chang F et al. AtPRK2 promotes ROP1 activation via RopGEFs in the control of polarized pollen tube growth. Mol Plant 6:1187-201 (2013) PMID:23024212
- Chakraborty S et al. The Extracellular Domain of Pollen Receptor Kinase 3 is structurally similar to the SERK family of co-receptors. Sci Rep 8:2796 (2018) PMID:29434276
- Mu JH et al. Characterization of a pollen-expressed receptor-like kinase gene of Petunia inflata and the activity of its encoded kinase. Plant Cell 6:709-21 (1994) PMID:8038606
